MNXR206974: reaction in the MetaNetX namespace

Reaction: acetyl-CoA + L-threonine = CoA + N-acetyl-L-threonine
Mass and charge balanced.
Compounds:
- acetyl-CoA (MNXM1104266; chebi:57288), C23H34N7O17P3S, charge -4, SMILES CC(=O)SCCNC(=O)CCNC(=O)[C@H](O)C(C)(C)COP(=O)([O-])OP(=O)([O-])OC[C@H]1O[C@@H](N2C=NC3=C2N=CN=C3N)[C@H](O)[C@@H]1OP(=O)([O-])[O-]
- L-threonine (MNXM142; chebi:57926), C4H9NO3, charge 0, SMILES C[C@@H](O)[C@H]([NH3+])C(=O)[O-]
- CoA (MNXM727276; chebi:57287), C21H32N7O16P3S, charge -4, SMILES CC(C)(COP(=O)([O-])OP(=O)([O-])OC[C@H]1O[C@@H](N2C=NC3=C2N=CN=C3N)[C@H](O)[C@@H]1OP(=O)([O-])[O-])[C@@H](O)C(=O)NCCC(=O)NCCS
- N-acetyl-L-threonine (MNXM739026; chebi:45826), C6H11NO4, charge 0, SMILES CC(=O)N[C@H](C(=O)O)[C@@H](C)O

The same reaction in each source database:
- VMH THRACm: Acetyl-CoA + L-threonine => h + Coenzyme A + Acetyl-Threonine
